Tubocurarine
Periplaneta americana, Comparative Toxicogenomics Database, MeSH D014403

Effects on cell and tissue processes:
- Tubocurarine results in increased negative regulation of acetylcholine-gated cation channel activity, in Ganglia, Invertebrate, Neurons, Cells, Cultured (PMID 27514662)
- Tubocurarine inhibits the reaction [clothianidin results in increased nicotinic acid receptor activity], in Abdomen, Ganglia, Invertebrate, Neurons (PMID 23632304)
